Organism: Saccharomyces cerevisiae S288C
EC: 1.2.1.3
Location: Cytoplasm (Potential)
General function: Involved in oxidoreductase activity
Specific function: An aldehyde + NAD(P)(+) + H(2)O = an acid + NAD(P)H

## Pathways
Phenylalanine metabolism (PW002437); Tyrosine metabolism (PW002441); Glycolysis / Gluconeogenesis (ec00010); Histidine metabolism (ec00340); Phenylalanine metabolism (ec00360); Tyrosine metabolism (ec00350)

## Reactions
NAD + 3-Aminopropionaldehyde + water => NADH + Beta-Alanine + hydron
Phenylacetaldehyde + NAD + water => NADH + hydron + Phenylacetic acid

## Metabolites
Acetaldehyde; 3-Aminopropionaldehyde; Acetic acid; NAD; Phenylacetaldehyde; NADH; Beta-Alanine; NAD(+); hydron; water; Phenylacetic acid

## Gene Ontology
Function: catalytic activity; oxidoreductase activity
Process: metabolic process; oxidation reduction

## References
PMID 8801420, PMID 9169872, PMID 10407263, PMID 14562106

Protein: Aldehyde dehydrogenase [NAD(P)+] 1 (ALD2, YMR170C, UniProt P47771)